The classical visual cycle, highlighting the key enzymes and transport proteins in the chromophore regeneration pathway and their relationship to various retinal diseases
Mechanisms and Functions of Chromophore Regeneration in the Classical Visual Cycle: Implications for Retinal Disease Pathogenesis and Therapy. Xinyue Yu, et al. Biomolecules. 2025 Dec;15(12). PMC12730248, F1

Schematic of the classical visual cycle, highlighting the key enzymes and transport proteins in the chromophore regeneration pathway and their relationship to various retinal diseases. (A) The classical visual cycle. (B) Metabolic disruptions in retinal diseases. Solid arrows indicate the normal metabolic flow, whereas dotted arrows represent pathological routes. “x” marks enzymes or transport proteins whose function is impaired or absent in specific disease conditions. Abbreviation explanation: LRAT, retinol: lecithin acyltransferase; PR65, RPE-specific 65 kDa protein, RDH5,11-cis-retinol dehydrogenase 5; RDH11, 11-cis-retinol dehydrogenase 11; RDH8, all-trans-retinol dehydrogenases 8; RDH12, all-trans-retinol dehydrogenases 12; ABCA4, ATP-binding cassette subfamily A member 4; A2E, N-retinyl-N-retinylidene ethanolamine; A2PE, N-retinylidene-N-retinyl-phosphatidylethanolamine; ROS, reactive oxygen species; atARL, all-trans-retinal; RP, Retinitis pigmentosa; LCA, Leber congenital amaurosis; FA, Fundus albipunctatus; AMD, Age-Related Macular Degeneration; STGD1, Stargardt disease type 1

Candidate Homo sapiens genes, from OCR of the figure and alias matching: RPE, RDH11, RDH10, LRAT, RDH12, RDH8, ABCA4
